HYLS1 (hydrolethalus syndrome 1)
Signalling relations curated in SPIKE. Organism: Homo sapiens.

- Interacts with: ERG28 (Y2H) [PMID 16169070, 17145710]